Mus81 (MGI:MGI:1918961)
GO-CAM causal activity model. Organism: Mus musculus.

Annotated activities:
- Mus81 acts causally upstream of or within DNA catabolic process [GO_REF:0000008]
- Mus81 acts causally upstream of or within DNA repair [PMID 11741546]
- Mus81 acts causally upstream of or within response to intra-S DNA damage checkpoint signaling [GO_REF:0000008]
Other statements:
- Mus81 (located in nucleus) [PMID 11741546]